RBM23 (RNA binding motif protein 23)
Signalling relations curated in SPIKE. Organism: Homo sapiens.

- Interacts with: TUBA4A (IP) [PMID 16169070]; PTN (IP) [PMID 16169070, 16713569]; RPA1 (IP) [PMID 16169070]; GTF3C1 (IP) [PMID 16169070]; CEP126 (Y2H) [PMID 16169070, 17145710]; MED31 (IP) [PMID 16169070]; POLA2 (IP) [PMID 16169070]